ATP:2,3,2',3'-tetrakis(3-hydroxytetradecanoyl)-D-glucosaminyl-beta-D-1,6-glucosaminyl-beta-phosphate 4-O'-phosphotransferase
KEGG reaction R04403

Equation:
ATP + Low-density lipoprotein L-serine <=> ADP + Low-density lipoprotein O-phospho-L-serine

Compounds:
  ATP (C00002, C10H16N5O13P3)
  ADP (C00008, C10H15N5O10P2)
  Low-density lipoprotein L-serine (C04128, C4H6N2O3R2)
  Low-density lipoprotein O-phospho-L-serine (C04565, C4H7N2O6PR2)

Substrate-product pairs:
  ATP / ADP (RC00002)
  Low-density lipoprotein L-serine / Low-density lipoprotein O-phospho-L-serine (RC00017)

Enzymes:
  low-density-lipoprotein receptor kinase (EC 2.7.11.29)

Cross-references:
  RHEA: 20332
